Organism: Mus musculus

Ligands in cell-cell communication lists:
- Il1f8: listed by CellTalkDB; PMID 25673295

Receptor: Il1f5